Glycerophospholipid metabolism in Francisella tularensis subsp. holarctica (strain FTNF002-00 / FTA)

Class: Membrane lipid metabolism

Member: Glycerol-3-phosphate dehydrogenase [NAD(P)+], gene gpsA (FTA_0395), UniProt A7NA69, EC 1.1.1.94
  dihydroxyacetone phosphate + NADH + H(+) => sn-glycerol 3-phosphate + NAD(+) [RHEA:11092]
  dihydroxyacetone phosphate + NADPH + H(+) => sn-glycerol 3-phosphate + NADP(+) [RHEA:11096]
  Location: Cytoplasm
  Evidence for the pathway: by sequence model
